fadM (Long-chain acyl-CoA thioesterase FadM, P77712), Escherichia coli K-12

Lipid metabolism enzyme curated in SwissLipids (SLP:000001801). Curated reactions: 7.

- hexadecanoyl-CoA + H2O => CoA + hexadecanoate + H+ [RHEA:16646]
- H2O + octadecanoyl-CoA => CoA + octadecanoate + H+ [RHEA:30140]
- (9Z)-octadecenoyl-CoA + H2O => H+ + (9Z)-octadecenoate + CoA [RHEA:40140]
- 1 (3S)-hydroxytetradecanoyl-CoA + 1 H2O => 1 H+ + 1 (3S)-hydroxytetradecanoate + 1 CoA [RHEA:54977]
- tetradecanoyl-CoA + H2O => CoA + H+ + tetradecanoate [RHEA:40120]
- 1 (3E,5Z)-tetradecadienoyl-CoA + 1 H2O => 1 CoA + 1 (3E,5Z)-tetradecadienoate + 1 H+ [RHEA:55045]
- 1 H2O + 1 (3E,5Z)-dodecadienoyl-CoA => 1 CoA + 1 (3E,5Z)-dodecadienoate + 1 H+ [RHEA:55049]